MNXR157507: GABA Secretion via Secretory Vesicle (ATP Driven)

Reaction: 4-aminobutanoate [side 1] + H(+) [side 2] + ADP [side 2] + phosphate [side 2] = 4-aminobutanoate [side 2] + ATP [side 2] + H2O [side 2]
Mass and charge balanced. Transport between compartments.
Compounds:
- 4-aminobutanoate (MNXM192; chebi:59888), C4H9NO2, charge 0, SMILES [NH3+]CCCC(=O)[O-]
- H(+) (MNXM1; mnx:PROTON), H, charge 1, SMILES [H+]
- ADP (MNXM40333; chebi:456216), C10H12N5O10P2, charge -3, SMILES NC1=NC=NC2=C1N=CN2[C@@H]1O[C@H](COP(=O)([O-])OP(=O)([O-])[O-])[C@@H](O)[C@H]1O
- phosphate (MNXM9; chebi:43474), HO4P, charge -2, SMILES [H]OP(=O)([O-])[O-]
- ATP (MNXM3; chebi:30616), C10H12N5O13P3, charge -4, SMILES NC1=NC=NC2=C1N=CN2[C@@H]1O[C@H](COP(=O)([O-])OP(=O)([O-])OP(=O)([O-])[O-])[C@@H](O)[C@H]1O
- H2O (WATER; mnx:WATER), H2O, charge 0, SMILES [H]O[H]

The same reaction in each source database:
- BiGG GABAVESSEC_1 (GABA Secretion via Secretory Vesicle (ATP Driven)): ADP C10H12N5O10P2 [cytosol] + H+ [cytosol] + Phosphate [cytosol] + 4-Aminobutanoate [extracellular] = 4-Aminobutanoate [cytosol] + ATP C10H12N5O13P3 [cytosol] + H2O H2O [cytosol]
- VMH GABAVESSEC: Water [cytosol] + ATP [cytosol] + 4-Aminobutanoate [cytosol] => h [cytosol] + ADP [cytosol] + hydrogenphosphate [cytosol] + 4-Aminobutanoate [extracellular]
